Organism: Homo sapiens
Source: miRTarBase
Content: experimentally tested microRNA to target interactions; genes are those of the organism named

Repressed targets with strong evidence (1):
- PCSK9 (proprotein convertase subtilisin/kexin type 9): PAR-CLIP, luciferasereporterassay, westernblotting, qrt-pcr (site ACUUGUCCCUCUCUCAGCCCUCC); PMID 33899508

Weak evidence from HITS-CLIP, PMID 19536157 (1):
PTGS1

Weak evidence from HITS-CLIP, PMID 23313552 (2):
SERPINH1, MTA1

Weak evidence from HITS-CLIP, PMID 23824327 (5):
- ANAPC1 (anaphase promoting complex subunit 1)
- SFT2D2 (SFT2 domain containing 2)
- PHF13 (PHD finger protein 13)
- MMAB (metabolism of cobalamin associated B)
- NANOS1 (nanos C2HC-type zinc finger 1)

Weak evidence from PAR-CLIP, PMID 20371350 (4):
AURKA, OGT, VAV3, ZNF282

Weak evidence from PAR-CLIP, PMID 21572407 (3):
- PRORP (protein only RNase P catalytic subunit)
- KLHL15 (kelch like family member 15)
- ARHGAP12 (Rho GTPase activating protein 12)

Weak evidence from PAR-CLIP, PMID 22012620 (1):
- PODXL (podocalyxin like)

Weak evidence from PAR-CLIP, PMID 22100165 (3):
AGO1, CHST15, CASTOR2

Weak evidence from PAR-CLIP, PMID 23592263 (21):
MLEC CBX5 PHYHIP RHOA TMEM91 TCF21 FTSJ3 TMEM109 BCL7B PPM1F EFNB1 CDCA8 HMOX1 ZFAND2B ATXN7L3B EMP1 C1QTNF6 MBD6 STK11 SLC38A7 XRCC6

Weak evidence from PAR-CLIP, PMID 24398324 (1):
ATG9A

Weak evidence from PAR-CLIP, PMID 26701625 (25):
- KHSRP (KH-type splicing regulatory protein)
- PLEKHM1 (pleckstrin homology and RUN domain containing M1)
- ARHGDIA (Rho GDP dissociation inhibitor alpha)
- CACNA1H (calcium voltage-gated channel subunit alpha1 H)
- PLCD1 (phospholipase C delta 1)
- ZNF740 (zinc finger protein 740)
- ADM2 (adrenomedullin 2)
- NFIC (nuclear factor I C)
- NAA40 (N-alpha-acetyltransferase 40, NatD catalytic subunit)
- CAPNS1 (calpain small subunit 1)
- CDKN1A (cyclin dependent kinase inhibitor 1A)
- REXO1 (RNA exonuclease 1 homolog)
- RALY (RALY heterogeneous nuclear ribonucleoprotein)
- FGF19 (fibroblast growth factor 19)
- NRBP1 (nuclear receptor binding protein 1)
- HIC2 (HIC ZBTB transcriptional repressor 2)
- CBX6 (chromobox 6)
- REPIN1 (replication initiator 1)
- NFE2L1 (NFE2 like bZIP transcription factor 1)
- ASGR2 (asialoglycoprotein receptor 2)
- TOMM40 (translocase of outer mitochondrial membrane 40)
- SLC16A3 (solute carrier family 16 member 3)
- GIGYF1 (GRB10 interacting GYF protein 1)
- U2AF2 (U2 small nuclear RNA auxiliary factor 2)
- CDC37 (cell division cycle 37, HSP90 cochaperone)

Weak evidence from PAR-CLIP, PMID 27292025 (5):
IGSF8 LSM4 DRG1 BACE2 CBARP

microRNA: hsa-miR-4721
